A glycan

[Properties]
* Mass: 958.9
* Composition: (Glc)4 (LRha)2

The glycan described above: (Glc)4 (LRha)2
KEGG glycan G06535

[Cross-references]
* CCSD
* GlyTouCan: G02999MF
* JCGGDB: JCGG-STR012536
